Type: chemical
Organism: Homo sapiens

Targets:
- [this chemical] up-regulates the activity of AR by chemical activation. PMID 19464167
- [this chemical] up-regulates the activity of ESR1 by chemical activation. PMID 19464167
- [this chemical] up-regulates the activity of PGR by chemical activation. PMID 19464167

Regulator: tibolone
Identifier: CHEBI:32223